SynGO synapse annotation of Pik3c3
GO-CAM causal activity model. Organism: Mus musculus.
Rationale: "PI(3)P-containing endosomes were detected throughout neuronal somata and neurites including pre- and postsynaptic compartments immunopositive for the SV-associated protein Synapsin and postsynaptic Homer, respectively (Fig 1A and B). Further analysis by confocal microscopy imaging revealed similar levels of PI(3)P at excitatory synapses marked by the vesicular glutamate transporter 1 (vGLUT1) and at inhibitory synapses identified by the vesicular GABA transporter vGAT (Fig 1C and D). These data show that PI(3)P-containing endosomes are present at both excitatory and inhibitory synapses, consistent with their presumed roles in synapse physiology and neurotransmission." As a control, selective inhibition of VPS34 by the well-established specific small molecule inhibitor VPS34IN1 (Bago et al, 2014, PMID:25177796; Ketel et al, 2016, PMID:26760201) effectively reduced somatic and synaptic PI(3)P to nearly undetectable levels (Figure S1). note; endosomal localization of PI3P was inferred by authors; "In most cell types, endosomes are marked by high levels of phosphatidylinositol 3-phosphate [PI(3)P], a signaling lipid that is crucial for endosome function (Di Paolo & De Camilli, 2006, PMID:17035995; Balla, 2013, PMID:23899561; Raiborg et al, 2013, PMID:23289851).". Experimental description: M&M: "Mice used for all experiments (C57BL/6 strain) had a normal health and immune status and were regularly checked for standard pathogens." Immunocytochemistry of hippocampal neurons in culture For PI(3)P labeling, DIV12-16 neurons were fixed ... To block the antibody epitopes and to label PI(3)P, neurons were treated for 30 min with Buffer A containing 5% normal goat serum and 0.5 ug/ml of GFP-2XFYVE probe [purified from bacteria as previously described (Hammond et al, 2009)] PMID:19508231 antibody: VPS34 (rabbit monoclonal, used at 1:250 in WB), Cell Signaling, Cat# 4263, RRID:AB_2299765

Annotated activities:
1. activity of Pik3c3 [PMID 35318705]
   occurs in: presynaptic endosome (part of glutamatergic synapse (part of hippocampal formation)) [PMID 35318705]

2. activity of Pik3c3 [PMID 35318705]
   occurs in: presynaptic endosome (part of GABA-ergic synapse (part of hippocampal formation)) [PMID 35318705]

Gene products: Pik3c3